Text mining of the figure suggests these Homo sapiens genes: CGAS, IRF1, IRF3

Caption: Effect of HPV proteins on IFN production and the ISG pathway. When the cell senses viral DNA, signaling pathways are triggered to produce IFN; then, the binding of IFN to its receptors activates the ISG pathway to control viral infection. (a) HPV proteins affect IFN production: E6 and E7 oncoproteins interact with TLR and cGAS receptors and also with transcriptional factors such as IRF-3 and -1 that block IFN production. In addition, E1 protein prevents the expression of IFN-β and IFN-λ; however, the mechanisms of such regulation are still unclear. (b) The production of IFN promotes the activation of the ISG pathway; however, HPV proteins prevent its activation by acting at various levels of regulation of the pathway. However, it is not known if the inhibition of IFN is enough to prevent the activation of ISGs or whether other components such as STAT1 and STAT2 could be regulated by these proteins. IFN, interferon; IFNAR, IFN-α receptor; IFNGR, IFN-γ receptor; IFNLR, IFN-λ receptor; IRF9, interferon regulatory factor 9; ISGF3, interferon stimulated gene factor 3; ISRE, interferon stimulated response element; GAS, gamma interferon activation site. Figure created using BioRENDER.com.
Paper: Alteration of the IFN-Pathway by Human Papillomavirus Proteins: Antiviral Immune Response Evasion Mechanism. Leonardo Josué Castro-Muñoz, et al. Biomedicines. 2022 Nov;10(11):2965. PMC9687819, F3
Pathway figure: Alteration of the IFN-Pathway by Human Papillomavirus Proteins: Antiviral Immune Response Evasion Mechanism
